Curated chemical-gene interactions, Comparative Toxicogenomics Database
Organism: Cavia porcellus

Interactions in context:
- afimoxifene inhibits the reaction [[the compound co-treated with Estradiol] results in increased expression of FOS mRNA] (PMID 1505453)
- [the compound co-treated with Diethylstilbestrol] results in increased expression of FOS mRNA (PMID 1505453)
- [the compound co-treated with Estradiol] results in increased expression of FOS mRNA (PMID 1505453)
- Fulvestrant inhibits the reaction [[the compound co-treated with Estradiol] results in increased expression of FOS mRNA] (PMID 1505453)
- Raloxifene Hydrochloride inhibits the reaction [[the compound co-treated with Estradiol] results in increased expression of FOS mRNA] (PMID 1505453)

Compound: Cycloheximide (MeSH D003513)
